N(8)-acetylspermidine oxidase (propane-1,3-diamine-forming)
Rhea reaction RHEA:25972

Enzyme classification: EC 1.5.3.15, N(8)-acetylspermidine oxidase (propane-1,3-diamine-forming); EC 1.5.3.17, non-specific polyamine oxidase
Equation: N(8)-acetylspermidine + O2 + H2O = 4-acetamidobutanal + propane-1,3-diamine + H2O2
Left side:
- N(8)-acetylspermidine [N8-acetylspermidinium(2+)]: CHEBI:58535; formula C9H23N3O, charge 2; SMILES CC(=O)NCCCC[NH2+]CCC[NH3+]
- O2 [dioxygen]: CHEBI:15379; formula O2, charge 0; SMILES O=O
- H2O [water]: CHEBI:15377; formula H2O, charge 0; SMILES O
Right side:
- 4-acetamidobutanal: CHEBI:7386; formula C6H11NO2, charge 0; SMILES CC(=O)NCCCC=O
- propane-1,3-diamine [trimethylenediaminium]: CHEBI:57484; formula C3H12N2, charge 2; SMILES [NH3+]CCC[NH3+]
- H2O2 [hydrogen peroxide]: CHEBI:16240; formula H2O2, charge 0; SMILES OO
Reaction SMILES (left to right): CC(=O)NCCCC[NH2+]CCC[NH3+].O=O.[H]O[H]>>[H]C(=O)CCCNC(C)=O.[NH3+]CCC[NH3+].[H]OO[H]
Status: approved, chemically balanced.
Gene Ontology function: GO:0052897 N(8)-acetylspermidine oxidase (propane-1,3-diamine-forming) activity
Cross-references: MetaCyc RXN-10463; KEGG R09075

Enzymes curated in Swiss-Prot (2 proteins, 2 organisms):
- Saccharomyces cerevisiae (strain ATCC 204508 / S288c) (Baker's yeast): FMS1, Polyamine oxidase FMS1 (P50264; experimental; PMID:12670477)
- Zea mays (Maize): MPAO1, Polyamine oxidase 1 (O64411; experimental)

Literature: PMID:12670477, PMID:1565141
